Possible Homo sapiens genes, matched automatically to the figure's text: PCNA, DNMT1, SFN, PTEN, CCND2

Caption: Schematic presentation of proposed molecular epigenetic mechanism of sulforaphane’s action including interdependence between histone modification and DNA methylation. SFN, sulforaphane; HDACs, histone deacetylases; RARβ2, nuclear retinoic acid receptor β2; AP-1, activator protein 1 (transcription factor); p21, cyclin-dependent kinase inhibitor 1; PCNA, proliferating cell nuclear antigen; DNMT1, DNA (cytosine-5-)-methyltransferase 1; PTEN, phosphate and TENsin homologue; MAPK Signaling Pathway (also known as the Ras-Raf-MEK-ERK pathway), the extracellular signal-regulated kinase pathway;—She, adaptor protein; Ras, GTPase (cellular signal transduction); Raf, kinase (activates MAP2K, which activates MAPK); MAPK, mitogen-activated protein kinase; Cyclin D2, member of the family of D-type cyclins; ERα, estrogen receptor alpha; hTERT human telomerase reverse transcriptase.
Paper: The Role of Sulforaphane in Epigenetic Mechanisms, Including Interdependence between Histone Modification and DNA Methylation. Agnieszka Kaufman-Szymczyk, et al. Int J Mol Sci. 2015 Dec;16(12):29732-29743. PMC4691138, F1
Pathway figure: Schematic presentation of proposed molecular epigenetic mechanism of sulforaphane’s action including interdependence between histone modification and DNA methylation
